Retinoic acid receptors-mediated signaling
Source: NCI Pathway Interaction Database, through Pathway Commons. Organism: Homo sapiens.
These relations were computed from reaction records, so a cited paper may support only one of the underlying steps.

Relations between its molecules:
- calciol affects RXRA [PMID 22474172, 36066700]; RXRB, RXRG; VDR [PMID 17024972, 22474172, 36066700].
- 9-cis-retinoic acid affects CCNH, CREBBP, EP300, HDAC1, HDAC3, KAT2B, NCOA2, NCOA3, NCOR2, NRIP1, RBP1; NCOA1 [PMID 17223708]; RARA [PMID 8892963, 11139446, 15375546, 16179254, 17034753, 36805303]; RARB [PMID 8892963, 9786419, 11139446, 15375546, 16413115, 34303791 and 1 more]; RARG [PMID 15375546, 19812349, 30639747, 36805303]; RXRA [PMID 11139446, 15178767, 15375546, 15509776, 15731112, 15941851 and 9 more]; RXRB [PMID 12898515, 15509776, 15731112, 18207673, 22227104]; RXRG [PMID 8892963, 11139446, 12114515, 15509776, 15731112].
- AKT1 changes the state of RARB [PMID 7791761, 10938135, 11467847, 16093479, 16613989, 17088940]; RARG [PMID 7791761, 10938135, 11467847, 16093479, 16613989, 17088940 and 2 more]; RXRA, RXRB, RXRG [PMID 7791761, 10938135, 11467847, 16093479, 16417524, 16613989 and 1 more].
- Each of CDK7, MNAT1 changes the state of CCNH [PMID 16275922, 16769902].
- MAPK1 changes the state of RARA, RARB, RARG, RXRB, RXRG [PMID 7791761, 10938135, 11467847, 16093479, 16613989, 17088940]; RXRA [PMID 7791761, 10377179, 10938135, 11467847, 11826406, 12048211 and 11 more].
- MAPK14 changes the state of CREBBP, EP300, KAT2B, RARA, RARB [PMID 16456540].
- MAPK3 changes the state of RARA, RARB, RXRB, RXRG [PMID 7791761, 10938135, 11467847, 16093479, 16613989, 17088940]; RARG [PMID 7791761, 10748061, 10938135, 11467847, 16093479, 16613989 and 2 more]; RXRA [PMID 7791761, 10377179, 10383391, 10938135, 11467847, 11606411 and 15 more].
- Each of PRKCA, PRKCG changes the state of RXRA, RXRB, RXRG [PMID 8145770, 10608897].
- AKT1 controls phosphorylation of NCOR2, NRIP1 [PMID 7791761, 10938135, 11467847, 16093479, 16613989, 17088940]; RARA [PMID 16417524].
- Each of CCNH, MNAT1 controls phosphorylation of RARA [PMID 9230306, 11955452, 16275922, 16769902]; RARG [PMID 10748061, 12032135, 12110588].
- CDK1 controls phosphorylation of RXRA [PMID 10383391, 12032153].
- CDK7 controls phosphorylation of RARA [PMID 9230306, 11955452, 12054865, 15670742, 16275922, 16769902 and 7 more]; RARG [PMID 10748061, 12032135, 12110588, 28125680].
- MAPK1 controls phosphorylation of NCOR2, NRIP1 [PMID 7791761, 10938135, 11467847, 16093479, 16613989, 17088940].
- MAPK14 controls phosphorylation of NCOA3 [PMID 15383283, 16456540, 16760465, 16964243, 17574025, 18669648 and 18 more]; RARG [PMID 10748061, 12032135, 12110588].
- MAPK3 controls phosphorylation of NCOR2, NRIP1 [PMID 7791761, 10938135, 11467847, 16093479, 16613989, 17088940]; RXRA [PMID 10377179, 10383391, 11606411, 11826406, 12048211, 12824162 and 9 more].
- MAPK8 controls phosphorylation of RARA [PMID 15657432, 21272161, 23312004, 27251275]; RXRA [PMID 10377179, 10383391, 10938283, 11826406, 12048211, 16038797 and 8 more].
- PRKACA controls phosphorylation of RARA [PMID 7476969, 16769902, 19078967, 20215566, 23382200, 23637584 and 1 more]; RARG [PMID 7476969, 9351827].
- Each of PRKCA, PRKCG controls phosphorylation of RARA [PMID 8145770, 10608897].
- Each of RARA, RARB, RARG, RBP1 controls phosphorylation of AKT1 [PMID 10383446, 11027222, 11312610, 11546794, 12376533, 15608670].
- Each of RARA, RARB, RARG, RXRA, RXRB, RXRG controls expression of NRIP1 [PMID 11467847, 17088940].
- Found in complexes with one another: CREBBP, KAT2B, NCOA1, RARA [PMID 8616895, 9267036, 9659901, 9710619, 11971985, 14681455 and 3 more].
- Found in complexes with one another: HDAC1, NRIP1, RARA, RXRA [PMID 8616895, 10698945, 14681455, 21152046].
- Found in complexes with one another: EP300, KAT2B, NCOA2, RARA [PMID 9267036, 9430642, 14681455, 16332960, 21152046, 22642567].
- Found in complexes with one another: HDAC3, NRIP1, RARA, RXRB.
- Found in complexes with one another: NCOR2, RARA, RXRG.
- Found in complexes with one another: CREBBP, KAT2B, NCOA3, RARA [PMID 9267036, 11971985, 16751102].
- Found in complexes with one another: CCNH, RARA, RXRA.
- Found in complexes with one another: MAPK8, RARA.
- Found in complexes with one another: CREBBP, KAT2B, NCOA1, RARB.
- Found in complexes with one another: HDAC1, NRIP1, RARB, RXRA.
- Found in complexes with one another: EP300, NCOA2, RARB.
- Found in complexes with one another: HDAC3, RARB, RXRB.
- Found in complexes with one another: NCOR2, RARB, RXRG.
- Found in complexes with one another: EP300, NCOA3, RARB [PMID 9267036].
- Found in complexes with one another: CREBBP, KAT2B, NCOA1, RARG.
- Found in complexes with one another: HDAC1, NRIP1, RARG, RXRA.
- Found in complexes with one another: EP300, NCOA2, RARG.
- Found in complexes with one another: HDAC3, RARG, RXRB.
- Found in complexes with one another: NCOR2, RARG, RXRG.
- Found in complexes with one another: NCOA3, RARG.
- Found in complexes with one another: HDAC3, RXRA.
- Found in complexes with one another: NCOR2, RXRA.
- Found in complexes with one another: RXRA, VDR [PMID 8164684, 14681455, 15225774, 20171278, 22179700, 24466413 and 1 more].
- Found in complexes with one another: HDAC1, NRIP1, RXRG.
- Found in complexes with one another: HDAC1, RXRB.
- Found in complexes with one another: NCOR2, RXRB.
- Found in complexes with one another: RXRB, VDR [PMID 9637681, 10235266, 14681455, 15225774, 27184385].
- Found in complexes with one another: HDAC3, RXRG.
- Found in complexes with one another: RXRG, VDR.
- Found in complexes with one another: CREBBP, NCOA2 [PMID 11971985].
- Found in complexes with one another: EP300, NCOA1 [PMID 8876171, 11867769].
- Found in complexes with one another: CCNH, CDK7, MNAT1 [PMID 7533895, 8521818, 8692841, 8692842, 9118947, 9852112 and 7 more].

Genes (30): AKT1, CCNH, CDK1, CDK7, CREBBP, EP300, HDAC1, HDAC3, KAT2B, MAPK1, MAPK14, MAPK3, MAPK8, MNAT1, NCOA1, NCOA2, NCOA3, NCOR2, NRIP1, PRKACA, PRKCA, PRKCG, RARA, RARB, RARG, RBP1, RXRA, RXRB, RXRG, VDR
Small molecules (2): 9-cis-retinoic acid; calciol